Epigenetic mechanisms in Plasmodium

Organism: Plasmodium falciparum 3D7
Source: Malaria Parasite Metabolic Pathways (MPMP)

Proteins in the map:
- AP2 domain transcription factor, putative: PF3D7_0934400
- DNA-directed RNA polymerase II subunit RPB1 (EC 2.7.7.6): PF3D7_0318200
- heterochromatin protein 1: PF3D7_1220900

Category: Genetic Information Processing > Epigenetics
